# LIAS deficiency
KEGG variant 11019v1, Homo sapiens
Type: Loss of function
Gene: LIAS  lipoyl synthase, mitochondrial isoform 1 precursor

[Variations]
mutations; OmimVar: 607031

[Networks]
Lipoic acid metabolism (nt06032)

[Diseases]
Hyperglycinemia, lactic acidosis, and seizures (H02438)

[References]
Mayr JA et al. Lipoic acid synthetase deficiency causes neonatal-onset epilepsy, defective mitochondrial energy metabolism, and glycine elevation. Am J Hum Genet 89:792-7 (2011) PMID:22152680
